Organism: Mus musculus
Source: miRTarBase
Content: experimentally tested microRNA to target interactions; genes are those of the organism named

Repressed targets with strong evidence (45):
- Arfip1 (ARF interacting protein 1): Luciferase reporter assay, Microarray, qRT-PCR; PMID 18042700
- B4galt1 (UDP-Gal:betaGlcNAc beta 1,4- galactosyltransferase, polypeptide 1): Luciferase reporter assay, Microarray, qRT-PCR; Luciferase reporter assay, Microarray, qRT-PCR, Other; PMID 18042700, 18619591
- Bcl2 (B cell leukemia/lymphoma 2): Western blotting, Immunofluorescence (site CGCCGCCGCCGCTGCCTTT); PMID 38297297
- Bdnf (brain derived neurotrophic factor): qRT-PCR, Western blot; PMID 19703567
- Cav1 (caveolin 1, caveolae protein): Luciferase reporter assay, qRT-PCR, Western blot; PMID 28186985
- Ccna2 (cyclin A2): Flow, Luciferase reporter assay, qRT-PCR, Western blot (site GGCCTTTACTTGGTGCCTT); PMID 23796713
- Cd164 (CD164 antigen): Luciferase reporter assay, Microarray, qRT-PCR; Luciferase reporter assay, Microarray, qRT-PCR, Other; PMID 18042700, 18619591
- Cdc42 (cell division cycle 42): Western blot; PMID 18619591
- Cebpa (CCAAT/enhancer binding protein alpha): Luciferase reporter assay, Microarray, qRT-PCR; Luciferase reporter assay, qRT-PCR, Western blot (site aGGaAgUaACCuUGUGCCUUG, gGGaGcaaAaaUGUGCCUUG); PMID 18042700, 21131957
- Cers2 (ceramide synthase 2): Luciferase reporter assay, Microarray, qRT-PCR; Luciferase reporter assay, Microarray, qRT-PCR, Other; PMID 18042700, 18619591
- Ctdsp1 (CTD small phosphatase 1): GFP reporter assay, Immunohistochemistry, Luciferase reporter assay (site UUGGGCCCCUGUGUCAGUGCCUUC, AACCCCAGAUGUCACGUGCCUUC); Luciferase reporter assay, Microarray, qRT-PCR; Luciferase reporter assay; GFP reporter assay, Immunohistochemistry, Luciferase reporter assay, Microarray, qRT-PCR, Other; PMID 17403776, 18042700, 17679093, 18619591
- Ctdsp2 (CTD small phosphatase 2): Luciferase reporter assay, Microarray, qRT-PCR; Luciferase reporter assay, Microarray, qRT-PCR, Other; PMID 18042700, 18619591
- Dlx2 (distal-less homeobox 2): Luciferase reporter assay (site ATGAGGTCATCCGCAAAGGCACCTAAACTTTTAAAAA); PMID 19287386
- Dlx5 (distal-less homeobox 5): Luciferase reporter assay, qRT-PCR, Western blot (site uggacacuaucaauggugccuug, uggacacuaucaaugauauuuug); Luciferase reporter assay (site uggacacuaucaauggugccuug, UGGACACUAUCAAUGGUCGAAUG); PMID 22937097, 23648570
- Fam177a (family with sequence similarity 177, member A): qRT-PCR, Western blot (site ATGGGTACTGTTTACAGTTATTCACTGTGCCTTACATTTTTA); PMID 19663910
- Fcho2 (FCH domain only 2): Luciferase reporter assay, Microarray, qRT-PCR; PMID 18042700
- Foxa2 (forkhead box A2): Immunocytochemistry, Luciferase reporter assay, Northern blot, Western blot, Real time PCR, Western blot;qRT-PCR (site UGGUUUCUGCGUGCUUUAU); PMID 17462994
- Ginm1 (glycoprotein integral membrane 1): Luciferase reporter assay, Microarray, qRT-PCR; PMID 18042700
- Gria2 (glutamate receptor, ionotropic, AMPA2 (alpha 2)): Immunoblot, Immunohistochemistry, Immunoprecipitaion, qRT-PCR, Western blot; PMID 26620774
- Hadhb (hydroxyacyl-CoA dehydrogenase trifunctional multienzyme complex subunit beta): Luciferase reporter assay, Microarray, qRT-PCR; PMID 18042700
- Itgb1 (integrin beta 1 (fibronectin receptor beta)): Luciferase reporter assay, Microarray, qRT-PCR; Luciferase reporter assay, qRT-PCR, Western blot, Reporter assay;Microarray (site CCUUGUCAGCUGAGGUCACAGUGUGCCUUUUUAA, ACUAGUCACAAUCUUGUUUUAAGUGCCUUUUCAU); PMID 18042700, 18619591
- Jag1 (jagged 1): Luciferase reporter assay; PMID 19287386
- Lamc1 (laminin, gamma 1): Luciferase reporter assay, Microarray, qRT-PCR; Luciferase reporter assay, Microarray, qRT-PCR, Other; PMID 18042700, 19663910, 18619591
- Lif (leukemia inhibitory factor): Western blotting, Immunofluorescence (site TTGCTTCATCGCTGCCTTC); PMID 38297297
- Mapk14 (mitogen-activated protein kinase 14): Luciferase reporter assay, Microarray, qRT-PCR; Luciferase reporter assay, Microarray, qRT-PCR, Western blot, Other; PMID 18042700, 18619591, 15806104
- Mtpn (myotrophin): GFP reporter assay, Luciferase reporter assay, Western blot, Reporter assay;Other; PMID 15806104
- Myd88 (myeloid differentiation primary response gene 88): qRT-PCR, ELISA, Western blot; PMID 24995397
- Nek9 (NIMA (never in mitosis gene a)-related expressed kinase 9): Luciferase reporter assay, Microarray, qRT-PCR; PMID 18042700
- Nfkb1 (nuclear factor of kappa light polypeptide gene enhancer in B cells 1, p105): qRT-PCR, ELISA, Western blot; PMID 24995397
- Nr3c2 (nuclear receptor subfamily 3, group C, member 2): Luciferase reporter assay, Microarray, qRT-PCR, Western blot (site GGCCAGGAAGAACUUUGCCUUAA, GGCCAGGAAGAACUUUUGAUUAA); PMID 24023867
- Pim1 (Pim1, proto-oncogene, serine/threonine kinase): Luciferase reporter assay; PMID 27088547
- Plod3 (procollagen-lysine, 2-oxoglutarate 5-dioxygenase 3): Luciferase reporter assay, Microarray, qRT-PCR; PMID 18042700
- Ptbp1 (polypyrimidine tract binding protein 1): Luciferase reporter assay, Microarray, qRT-PCR; Immunofluorescence, Luciferase reporter assay, Microarray, Western blot (site GGCGUGAGGCCACAGCGGUGCCCCAAACAUAGCCGCUUUCUGUGCCUUA); Luciferase reporter assay, Microarray, qRT-PCR, Immunofluorescence, Western blot, Other; PMID 18042700, 17679093, 18619591, 19663910
- Ptbp2 (polypyrimidine tract binding protein 2): Immunofluorescence, Luciferase reporter assay, Microarray, Western blot (site AGUUGACAUACGUGCCUUA); PMID 17679093
- Ptpn12 (protein tyrosine phosphatase, non-receptor type 12): Luciferase reporter assay, Microarray, qRT-PCR; Luciferase reporter assay, Microarray, qRT-PCR, Other; PMID 18042700, 19663910
- Rela (Rela proto-oncogene, NFKB subunit): Microarray, luciferasereporterassay, westernblotting, qrt-pcr; Microarray, luciferasereporterassay, westernblotting, qrt-pcr (site CCUCUUCUCAAGUGCCUUA); PMID 18619591, 33921710
- Sox9 (SRY (sex determining region Y)-box 9): Luciferase reporter assay (site CTTGGATTTCAAGAGTAGCTGCCTT); PMID 19287386
- Stat3 (signal transducer and activator of transcription 3): ELISA, qRT-PCR, Immunoblot, Luciferase reporter assay; PMID 23979021
- Stx2 (syntaxin 2): Luciferase reporter assay, Microarray, qRT-PCR; PMID 18042700
- Sycp1 (synaptonemal complex protein 1): Luciferase reporter assay, qRT-PCR, Western blot (site UGGGCCCCUGUGUCAGUGCCCUUC); Other, Luciferase reporter assay, qRT-PCR, Western blot; PMID 26947028, 17679093
- Sypl1 (synaptophysin like 1): Luciferase reporter assay, Microarray, qRT-PCR; Luciferase reporter assay, Microarray, qRT-PCR, Other; PMID 18042700, 18619591
- Tom1l1 (target of myb1-like 1 (chicken)): Luciferase reporter assay, Microarray, qRT-PCR; PMID 18042700
- Traf6 (TNF receptor-associated factor 6): qRT-PCR, ELISA, Western blot; PMID 24995397
- Tsku (tsukushi, small leucine rich proteoglycan): Luciferase reporter assay, Microarray, qRT-PCR; PMID 18042700
- Vamp3 (vesicle-associated membrane protein 3): Luciferase reporter assay, Microarray, qRT-PCR; Luciferase reporter assay, Microarray, qRT-PCR, Western blot, Other; PMID 18042700, 15806104, 18619591

Tested and not found to be a functional target (5):
- Rhoa (ras homolog family member A): Western blot; PMID 18619591
- Adipor2 (adiponectin receptor 2): Luciferase reporter assay, Western blot, Reporter assay;Other; PMID 15806104
- Ahr (aryl-hydrocarbon receptor): Western blot; PMID 15806104
- Drd3 (dopamine receptor D3): qRT-PCR, Western blot; PMID 19703567
- Rac1 (Rac family small GTPase 1): Western blot; PMID 18619591

Weak evidence from HITS-CLIP, PMID 21258322 (3):
- Neurl1b (neuralized E3 ubiquitin protein ligase 1B)
- Myadm (myeloid-associated differentiation marker)
- Slc7a14 (solute carrier family 7 (cationic amino acid transporter, y+ system), member 14)

Weak evidence from HITS-CLIP, PMID 23142080 (4):
Prtg, Fuca1, Cnot4, Hmgxb4

Weak evidence from HITS-CLIP, PMID 23597149 (1):
- Man1b1 (mannosidase, alpha, class 1B, member 1)

Weak evidence from HITS-CLIP, PMID 25083871 (6):
- Cep97 (centrosomal protein 97)
- Pgbd1 (piggyBac transposable element derived 1)
- Slc33a1 (solute carrier family 33 (acetyl-CoA transporter), member 1)
- Ppara (peroxisome proliferator activated receptor alpha)
- Pdpk1 (3-phosphoinositide dependent protein kinase 1)
- Klhl21 (kelch-like 21)

microRNA: mmu-miR-124-3p
